Reaction: octanoyl-CoA + ACP = CoA + Octanoyl-ACP
Not balanced or not checked.
Compounds:
- octanoyl-CoA (MNXM1093479; chebi:57386), C29H46N7O17P3S, charge -4, SMILES CCCCCCCC(=O)SCCNC(=O)CCNC(=O)[C@H](O)C(C)(C)COP(=O)([O-])OP(=O)([O-])OC[C@H]1O[C@@H](N2C=NC3=C2N=CN=C3N)[C@H](O)[C@@H]1OP(=O)([O-])[O-]
- ACP (MNXM740696; seedM:cpd11493)
- CoA (MNXM727276; chebi:57287), C21H32N7O16P3S, charge -4, SMILES CC(C)(COP(=O)([O-])OP(=O)([O-])OC[C@H]1O[C@@H](N2C=NC3=C2N=CN=C3N)[C@H](O)[C@@H]1OP(=O)([O-])[O-])[C@@H](O)C(=O)NCCC(=O)NCCS
- Octanoyl-ACP (MNXM728540; seedM:cpd11470)

The same reaction in each source database:
- ModelSEED: CoA + Octanoyl-ACP = Octanoyl-CoA + ACP

Names: octanoyl-ACP:CoA transferase

Source identifiers: ModelSEED rxn47880
MetaNetX MNXR187687
